Organism: Mycobacterium tuberculosis H37Rv
Source: RegPrecise 3
Regulator type: Transcription factor
Regulation mode: repressor
Size: 4 genes in 3 operons
Method: comparative genomics reconstruction; positions are relative to the first gene's start codon

Regulated operons:
- groS-groL. Site: CTAGCACTCTCATGTATAGAGTGCTAG at -199 (score 6.9). Genes: groS (Rv3418c): Heat shock protein 60 family co-chaperone GroES; groL (Rv3417c): Heat shock protein 60 family chaperone GroEL.
- groL2. Sites: CTTGCACTCGGCATAGGCGAGTGCTAA at -219 (score 6.6); TTGGCACTCGCGACCGGTGAGTGCTAG at -184 (score 6.7). Genes: groL2 (Rv0440): Heat shock protein 60 family chaperone GroEL.
- COG2331. Site: CTAGCACTTGAGACGGTAGAGTGCTAA at -54 (score 6.8). Genes: COG2331 (Rv0991c): Conserved hypothetical protein.

Regulon: HrcA regulon
Biological process: Heat shock response
Effector: Heat shock
Regulator family: HrcA
Regulator locus tag: Rv2374c
Regulog: HrcA - Mycobacteriaceae
